FOXO3-SIRT1 complex, oxidative stress stimulated

Organism: Homo sapiens

Subunits
Forkhead box protein O3 (FOXO3, UniProt O43524). Transcriptional activator which triggers apoptosis in the absence of survival factors, including neuronal cell death upon oxidative stress. Recognizes and binds to the DNA sequence 5'-[AG]TAAA[TC]A-3'. Participates in post-transcriptional regulation of MYC: following phosphorylation by MAPKAPK5, promotes induction of miR-34b and miR-34c expression, 2 post-transcriptional regulators of MYC that bind to the 3'UTR of MYC transcript and prevent its translation.
NAD-dependent protein deacetylase sirtuin-1 (SIRT1, UniProt Q96EB6), EC 3.5.1.-. NAD-dependent protein deacetylase that links transcriptional regulation directly to intracellular energetics and participates in the coordination of several separated cellular functions such as cell cycle, response to DNA damage, metobolism, apoptosis and autophagy. Can modulate chromatin function through deacetylation of histones and can promote alterations in the methylation of histones and DNA, leading to transcriptional repression. Deacetylates a broad range of transcription factors and coregulators, thereby regulating target gene expression positively and negatively. Serves as a sensor of the cytosolic ratio of NAD(+)/NADH which is altered by glucose deprivation and metabolic changes associated with caloric restriction. Is essential in skeletal muscle cell differentiation and in response to low nutrients mediates the inhibitory effect on skeletal myoblast differentiation which also involves 5'-AMP-activated protein kinase (AMPK) and nicotinamide phosphoribosyltransferase (NAMPT). Component of the eNoSC (energy-dependent nucleolar silencing) complex, a complex that mediates silencing of rDNA in response to intracellular energy status and acts by recruiting histone-modifying enzymes. The eNoSC complex is able to sense the energy status of cell: upon glucose starvation, elevation of NAD(+)/NADP(+) ratio activates SIRT1, leading to histone H3 deacetylation followed by dimethylation of H3 at 'Lys-9' (H3K9me2) by SUV39H1 and the formation of silent chromatin in the rDNA locus. Deacetylates 'Lys-266' of SUV39H1, leading to its activation. Inhibits skeletal muscle differentiation by deacetylating PCAF and MYOD1. Deacetylates H2A and 'Lys-26' of HIST1H1E. Deacetylates 'Lys-16' of histone H4 (in vitro). Involved in NR0B2/SHP corepression function through chromatin remodeling: Recruited to LRH1 target gene promoters by NR0B2/SHP thereby stimulating histone H3 and H4 deacetylation leading to transcriptional repression. Proposed to contribute to genomic integrity via positive regulation of telomere length; however, reports on localization to pericentromeric heterochromatin are conflicting. Proposed to play a role in constitutive heterochromatin (CH) formation and/or maintenance through regulation of the available pool of nuclear SUV39H1. Upon oxidative/metabolic stress decreases SUV39H1 degradation by inhibiting SUV39H1 polyubiquitination by MDM2. This increase in SUV39H1 levels enhances SUV39H1 turnover in CH, which in turn seems to accelerate renewal of the heterochromatin which correlates with greater genomic integrity during stress response. Deacetylates 'Lys-382' of p53/TP53 and impairs its ability to induce transcription-dependent proapoptotic program and modulate cell senescence. Deacetylates TAF1B and thereby represses rDNA transcription by the RNA polymerase I. Deacetylates MYC, promotes the association of MYC with MAX and decreases MYC stability leading to compromised transformational capability. Deacetylates FOXO3 in response to oxidative stress thereby increasing its ability to induce cell cycle arrest and resistance to oxidative stress but inhibiting FOXO3-mediated induction of apoptosis transcriptional activity; also leading to FOXO3 ubiquitination and protesomal degradation. Appears to have a similar effect on MLLT7/FOXO4 in regulation of transcriptional activity and apoptosis. Deacetylates DNMT1; thereby impairs DNMT1 methyltransferase-independent transcription repressor activity, modulates DNMT1 cell cycle regulatory function and DNMT1-mediated gene silencing. Deacetylates RELA/NF-kappa-B p65 thereby inhibiting its transactivating potential and augments apoptosis in response to TNF-alpha. Deacetylates HIF1A, KAT5/TIP60, RB1 and HIC1. Deacetylates FOXO1 resulting in its nuclear retention and enhancement of its transcriptional activity leading to increased gluconeogenesis in liver. Inhibits E2F1 transcriptional activity and apoptotic function, possibly by deacetylation. Involved in HES1- and HEY2-mediated transcriptional repression. In cooperation with MYCN seems to be involved in transcriptional repression of DUSP6/MAPK3 leading to MYCN stabilization by phosphorylation at 'Ser-62'. Deacetylates MEF2D. Required for antagonist-mediated transcription suppression of AR-dependent genes which may be linked to local deacetylation of histone H3. Represses HNF1A-mediated transcription. Required for the repression of ESRRG by CREBZF. Modulates AP-1 transcription factor activity. Deacetylates NR1H3 AND NR1H2 and deacetylation of NR1H3 at 'Lys-434' positively regulates transcription of NR1H3:RXR target genes, promotes NR1H3 proteosomal degradation and results in cholesterol efflux; a promoter clearing mechanism after reach round of transcription is proposed. Involved in lipid metabolism. Implicated in regulation of adipogenesis and fat mobilization in white adipocytes by repression of PPARG which probably involves association with NCOR1 and SMRT/NCOR2. Deacetylates ACSS2 leading to its activation, and HMGCS1. Involved in liver and muscle metabolism. Through deacteylation and activation of PPARGC1A is required to activate fatty acid oxidation in skeletel muscle under low-glucose conditions and is involved in glucose homeostasis. Involved in regulation of PPARA and fatty acid beta-oxidation in liver. Involved in positive regulation of insulin secretion in pancreatic beta cells in response to glucose; the function seems to imply transcriptional repression of UCP2. Proposed to deacetylate IRS2 thereby facilitating its insuline-induced tyrosine phosphorylation. Deacetylates SREBF1 isoform SREBP-1C thereby decreasing its stability and transactivation in lipogenic gene expression. Involved in DNA damage response by repressing genes which are involved in DNA repair, such as XPC and TP73, deacetylating XRCC6/Ku70, and faciliting recruitment of additional factors to sites of damaged DNA, such as SIRT1-deacetylated NBN can recruit ATM to initiate DNA repair and SIRT1-deacetylated XPA interacts with RPA2. Also involved in DNA repair of DNA double-strand breaks by homologous recombination and specifically single-strand annealing independently of XRCC6/Ku70 and NBN. Transcriptional suppression of XPC probably involves an E2F4:RBL2 suppressor complex and protein kinase B (AKT) signaling. Transcriptional suppression of TP73 probably involves E2F4 and PCAF. Deacetylates WRN thereby regulating its helicase and exonuclease activities and regulates WRN nuclear translocation in response to DNA damage. Deacetylates APEX1 at 'Lys-6' and 'Lys-7' and stimulates cellular AP endonuclease activity by promoting the association of APEX1 to XRCC1. Increases p53/TP53-mediated transcription-independent apoptosis by blocking nuclear translocation of cytoplasmic p53/TP53 and probably redirecting it to mitochondria. Deacetylates XRCC6/Ku70 at 'Lys-539' and 'Lys-542' causing it to sequester BAX away from mitochondria thereby inhibiting stress-induced apoptosis. Is involved in autophagy, presumably by deacetylating ATG5, ATG7 and MAP1LC3B/ATG8. Deacetylates AKT1 which leads to enhanced binding of AKT1 and PDK1 to PIP3 and promotes their activation. Proposed to play role in regulation of STK11/LBK1-dependent AMPK signaling pathways implicated in cellular senescence which seems to involve the regulation of the acetylation status of STK11/LBK1. Can deacetylate STK11/LBK1 and thereby increase its activity, cytoplasmic localization and association with STRAD; however, the relevance of such activity in normal cells is unclear. In endothelial cells is shown to inhibit STK11/LBK1 activity and to promote its degradation. Deacetylates SMAD7 at 'Lys-64' and 'Lys-70' thereby promoting its degradation. Deacetylates CIITA and augments its MHC class II transacivation and contributes to its stability. Deacteylates MECOM/EVI1. Isoform 2 is shown to deacetylate 'Lys-382' of p53/TP53, however with lower activity than isoform 1. In combination, the two isoforms exert an additive effect. Isoform 2 regulates p53/TP53 expression and cellular stress response and is in turn repressed by p53/TP53 presenting a SIRT1 isoform-dependent auto-regulatory loop. In case of HIV-1 infection, interacts with and deacetylates the viral Tat protein. The viral Tat protein inhibits SIRT1 deacetylation activity toward RELA/NF-kappa-B p65, thereby potentiates its transcriptional activity and SIRT1 is proposed to contribute to T-cell hyperactivation during infection. SirtT1 75 kDa fragment: catalytically inactive 75SirT1 may be involved in regulation of apoptosis. May be involved in protecting chondrocytes from apoptotic death by associating with cytochrome C and interfering with apoptosome assembly.